perfluoroundecanoic acid
Danio rerio, Comparative Toxicogenomics Database, MeSH C586085

Perfluoroundecanoic acid results in increased expression of mRNA:
- ugt1ab (PMID 33182161)

Effects on cell and tissue processes:
- perfluoroundecanoic acid results in decreased eye morphogenesis, in Embryo, Nonmammalian, Eye (PMID 33182161)
- perfluoroundecanoic acid results in decreased swim bladder morphogenesis, in Embryo, Nonmammalian (PMID 33182161)
